Organism: Thermotoga petrophila (strain ATCC BAA-488 / DSM 13995 / JCM 10881 / RKU-1)

Sub-pathway: riboflavin from 2-hydroxy-3-oxobutyl phosphate and 5-amino-6-(D-ribitylamino)uracil
Step 1 of 2: 6,7-dimethyl-8-ribityllumazine synthase, gene ribH (Tpet_1110), UniProt A5ILQ1, EC 2.5.1.78
  (2S)-2-hydroxy-3-oxobutyl phosphate + 5-amino-6-(D-ribitylamino)uracil = 6,7-dimethyl-8-(1-D-ribityl)lumazine + phosphate + 2 H2O + H(+) [RHEA:26152]
  Function: Catalyzes the formation of 6,7-dimethyl-8-ribityllumazine by condensation of 5-amino-6-(D-ribitylamino)uracil with 3,4-dihydroxy-2-butanone 4-phosphate. This is the penultimate step in the biosynthesis of riboflavin.
  Evidence for the pathway: by sequence model

Pathway: riboflavin biosynthesis (cofactor biosynthesis) in Thermotoga petrophila (strain ATCC BAA-488 / DSM 13995 / JCM 10881 / RKU-1).
